# DTNA mutation
KEGG variant 1837v1, Homo sapiens
Type: Loss of function
Gene: DTNA  dystrobrevin alpha isoform 1

[Variations]
- mutations; OmimVar: 601239

[Networks]
- Cytoskeleton in muscle cells (nt06539)

[Diseases]
- Left ventricular noncompaction (H01216)

[References]
- Ichida F et al. Novel gene mutations in patients with left ventricular noncompaction or Barth syndrome. Circulation 103:1256-63 (2001) PMID:11238270
